Mitogen-activated protein kinase (MAPK) signal pathway in subchondral bone
The role of cells and signal pathways in subchondral bone in osteoarthritis. Pan Luo, et al. Bone Joint Res. 2023 Sep;12(9):2358. PMC10484649, F4

Mitogen-activated protein kinase (MAPK) signal pathway in subchondral bone. The MAPK family consists of three kinases: extracellular signal-regulated kinase (ERK), stress-activated protein kinase/c-Jun N-terminal kinase (JNK), and p38 kinase. ERK signal transduction mediates the early and late differentiation of osteoblasts by phosphorylating key transcription factors (such as runt-related transcription factor 2 (RUNX2)) and activating transcription factor 4 (ATF4). Moreover, p38 signal transduction can also promote osteoblast differentiation through phosphorylation of distal-less homeo box 5 (DLX5), Osterix, and RUNX2. ERK, p38, and JNK all promote osteoclast differentiation by regulating activating protein 1 (AP-1) as a key medium for osteoclast formation. In addition, the upregulation of a disintegrin-like and metalloproteinase with thrombospondin (ADAMTS) and matrix metalloproteinases (MMPs) mediated by the activation of ERK signalling pathway plays an important role in the early development of osteoarthritis.

Text mining of the figure suggests these Homo sapiens genes: RUNX2, ATF4, DLX5
